Reaction: 104.997414 ADP (MNXM40333) + 104.985613 phosphate (MNXM9) = BIOMASS + 0.000503 GMP (MNXM1101285) + 0.041501 UTP (MNXM1101474) + 0.000251 CDP (MNXM1102191) + 0.000367 (6R)-10-formyltetrahydrofolate (MNXM1102376) + 0.00018 GDP (MNXM1103285) + 0.001042 CMP (MNXM1103302) + 0.062667 GTP (MNXM1103553) + 0.038902 CTP (MNXM1103718) + 0.266902 L-alanine (MNXM1105732) + 0.346445 L-leucine (MNXM1106761) + 0.081739 L-histidine (MNXM1107769) + 0.147987 L-asparagine (MNXM1107821) + 0.160642 L-proline (MNXM114) + 0.000918 diphosphate (MNXM11) + 0.000266 menaquinol-7 (MNXM12233) + 0.003205 Ca(2+) (MNXM128) + 0.323093 L-lysine (MNXM1364268) + 0.148014 L-aspartate (MNXM1364497) + 0.00345 Fe(3+) (MNXM1370984) + 0.186317 L-threonine (MNXM142) + 0.00011 Diglucosyl 1 2 diacylglycerol (MNXM162834) + 0.000176 Phosphatidylglycerol B subtils (MNXM163555) + 5e-06 Cardiolipin B subtilis (MNXM164662) + 0.002347 Glycerol teichoic acid n45 unlinked D ala substituted (MNXM164813) + 0.001819 Glycerol teichoic acid n45 unlinked glucose substituted (MNXM164814) + 0.003624 Glycerol teichoic acid n45 unlinked unsubstituted (MNXM164815) + 1.8e-05 Lipoteichoic acid n24 linked D alanine substituted (MNXM164887) + 7e-06 Lipoteichoic acid n24 linked glucose substituted (MNXM164888) + 6e-06 Lipoteichoic acid n24 linked N acetyl D glucosamine (MNXM164889) + 1.5e-05 Lipoteichoic acid n24 linked unsubstituted (MNXM164890) + 0.003112 Minor teichoic acid acetylgalactosamine glucose phosphate n30 (MNXM164918) + 8.6e-05 Monoglucosyl 1 2 diacylglycerol (MNXM164920) + 0.00056 Phosphatidylethanolamine B subtilis (MNXM165071) + 6.6e-05 Triglucosyl 1 2 diacylglycerol (MNXM165194) + 2.2e-05 Lysylphophatidylglycerol (MNXM19131) + 0.306734 L-valine (MNXM199) + 0.101817 Peptidoglycan subunit of Bacillus subtilis (MNXM20366) + 0.022982 dATP (MNXM286) + 0.408288 glycine (MNXM29) + 0.017398 dGTP (MNXM344) + 0.01738 dCTP (MNXM360) + 0.260335 L-glutamine (MNXM37) + 0.022899 dTTP (MNXM394) + 105.053483 ATP (MNXM3) + 0.000934 NADP(+) (MNXM5) + 0.101714 Mg(2+) (MNXM653) + 0.00467 AMP (MNXM728294) + 0.269905 L-isoleucine (MNXM728337) + 0.216213 L-serine (MNXM737787) + 0.05699 L-cysteine (MNXM738068) + 0.000216 NADPH (MNXM738702) + 0.113326 L-methionine (MNXM738804) + 0.193021 L-arginine (MNXM739527) + 0.260378 L-glutamate (MNXM741173) + 0.054336 L-tryptophan (MNXM741553) + 0.175939 L-phenylalanine (MNXM741664) + 0.110824 L-tyrosine (MNXM76) + 0.016164 NAD(+) (MNXM8) + 0.706312 K(+) (MNXM95) + 105 H2O (WATER)
Not balanced or not checked.
Compounds:
- ADP (MNXM40333; chebi:456216), C10H12N5O10P2, charge -3, SMILES NC1=NC=NC2=C1N=CN2[C@@H]1O[C@H](COP(=O)([O-])OP(=O)([O-])[O-])[C@@H](O)[C@H]1O
- phosphate (MNXM9; chebi:43474), HO4P, charge -2, SMILES [H]OP(=O)([O-])[O-]
- BIOMASS (BIOMASS; mnx:BIOMASS)
- GMP (MNXM1101285; chebi:58115), C10H12N5O8P, charge -2, SMILES NC1=NC2=C(N=CN2[C@@H]2O[C@H](COP(=O)([O-])[O-])[C@@H](O)[C@H]2O)C(=O)N1
- UTP (MNXM1101474; chebi:46398), C9H11N2O15P3, charge -4, SMILES O=C1C=CN([C@@H]2O[C@H](COP(=O)([O-])OP(=O)([O-])OP(=O)([O-])[O-])[C@@H](O)[C@H]2O)C(=O)N1
- CDP (MNXM1102191; chebi:58069), C9H12N3O11P2, charge -3, SMILES NC1=NC(=O)N([C@@H]2O[C@H](COP(=O)([O-])OP(=O)([O-])[O-])[C@@H](O)[C@H]2O)C=C1
- (6R)-10-formyltetrahydrofolate (MNXM1102376; chebi:195366), C20H21N7O7, charge -2, SMILES NC1=NC2=C(N[C@@H](CN(C=O)C3=CC=C(C(=O)N[C@@H](CCC(=O)[O-])C(=O)[O-])C=C3)CN2)C(=O)N1
- GDP (MNXM1103285; chebi:58189), C10H12N5O11P2, charge -3, SMILES NC1=NC2=C(N=CN2[C@@H]2O[C@H](COP(=O)([O-])OP(=O)([O-])[O-])[C@@H](O)[C@H]2O)C(=O)N1
- CMP (MNXM1103302; chebi:60377), C9H12N3O8P, charge -2, SMILES NC1=NC(=O)N([C@@H]2O[C@H](COP(=O)([O-])[O-])[C@@H](O)[C@H]2O)C=C1
- GTP (MNXM1103553; chebi:37565), C10H12N5O14P3, charge -4, SMILES NC1=NC2=C(N=CN2[C@@H]2O[C@H](COP(=O)([O-])OP(=O)([O-])OP(=O)([O-])[O-])[C@@H](O)[C@H]2O)C(=O)N1
- CTP (MNXM1103718; chebi:37563), C9H12N3O14P3, charge -4, SMILES NC1=NC(=O)N([C@@H]2O[C@H](COP(=O)([O-])OP(=O)([O-])OP(=O)([O-])[O-])[C@@H](O)[C@H]2O)C=C1
- L-alanine (MNXM1105732; chebi:57972), C3H7NO2, charge 0, SMILES C[C@H]([NH3+])C(=O)[O-]
- L-leucine (MNXM1106761; chebi:57427), C6H13NO2, charge 0, SMILES CC(C)C[C@H]([NH3+])C(=O)[O-]
- L-histidine (MNXM1107769; chebi:57595), C6H9N3O2, charge 0, SMILES [NH3+][C@@H](CC1=CNC=N1)C(=O)[O-]
- L-asparagine (MNXM1107821; chebi:58048), C4H8N2O3, charge 0, SMILES NC(=O)C[C@H]([NH3+])C(=O)[O-]
- L-proline (MNXM114; chebi:60039), C5H9NO2, charge 0, SMILES O=C([O-])[C@@H]1CCC[NH2+]1
- diphosphate (MNXM11; chebi:33019), HO7P2, charge -3, SMILES [H]OP(=O)([O-])OP(=O)([O-])[O-]
- menaquinol-7 (MNXM12233; chebi:64834), C46H66O2, charge 0, SMILES CC(C)=CCC/C(C)=C/CC/C(C)=C/CC/C(C)=C/CC/C(C)=C/CC/C(C)=C/CC/C(C)=C/CC1=C(C)C(O)=C2C=CC=CC2=C1O
- Ca(2+) (MNXM128; chebi:29108), Ca, charge 2, SMILES [Ca+2]
- L-lysine (MNXM1364268; chebi:32551), C6H15N2O2, charge 1, SMILES [NH3+]CCCC[C@H]([NH3+])C(=O)[O-]
- L-aspartate (MNXM1364497; chebi:29991), C4H6NO4, charge -1, SMILES [NH3+][C@@H](CC(=O)[O-])C(=O)[O-]
- Fe(3+) (MNXM1370984; chebi:29034), Fe, charge 3, SMILES [Fe+3]
- L-threonine (MNXM142; chebi:57926), C4H9NO3, charge 0, SMILES C[C@@H](O)[C@H]([NH3+])C(=O)[O-]
- Diglucosyl 1 2 diacylglycerol (MNXM162834; biggM:d12dg_BS)
- Phosphatidylglycerol B subtils (MNXM163555; biggM:pgly_BS)
- Cardiolipin B subtilis (MNXM164662; biggM:cdlp_BS)
- Glycerol teichoic acid n45 unlinked D ala substituted (MNXM164813; biggM:gtca2_45_BS)
- Glycerol teichoic acid n45 unlinked glucose substituted (MNXM164814; biggM:gtca3_45_BS)
- Glycerol teichoic acid n45 unlinked unsubstituted (MNXM164815; biggM:gtca1_45_BS)
- Lipoteichoic acid n24 linked D alanine substituted (MNXM164887; biggM:lipo3_24_BS)
- Lipoteichoic acid n24 linked glucose substituted (MNXM164888; biggM:lipo1_24_BS)
- Lipoteichoic acid n24 linked N acetyl D glucosamine (MNXM164889; biggM:lipo2_24_BS)
- Lipoteichoic acid n24 linked unsubstituted (MNXM164890; biggM:lipo4_24_BS)
- Minor teichoic acid acetylgalactosamine glucose phosphate n30 (MNXM164918; biggM:tcam_BS)
- Monoglucosyl 1 2 diacylglycerol (MNXM164920; biggM:m12dg_BS)
- Phosphatidylethanolamine B subtilis (MNXM165071; biggM:psetha_BS)
- Triglucosyl 1 2 diacylglycerol (MNXM165194; biggM:t12dg_BS)
- Lysylphophatidylglycerol (MNXM19131; biggM:lysylpgly_BS)
- L-valine (MNXM199; chebi:57762), C5H11NO2, charge 0, SMILES CC(C)[C@H]([NH3+])C(=O)[O-]
- Peptidoglycan subunit of Bacillus subtilis (MNXM20366; biggM:peptido_BS)
- dATP (MNXM286; chebi:61404), C10H12N5O12P3, charge -4, SMILES NC1=NC=NC2=C1N=CN2[C@H]1C[C@H](O)[C@@H](COP(=O)([O-])OP(=O)([O-])OP(=O)([O-])[O-])O1
- glycine (MNXM29; chebi:57305), C2H5NO2, charge 0, SMILES [NH3+]CC(=O)[O-]
- dGTP (MNXM344; chebi:61429), C10H12N5O13P3, charge -4, SMILES NC1=NC2=C(N=CN2[C@H]2C[C@H](O)[C@@H](COP(=O)([O-])OP(=O)([O-])OP(=O)([O-])[O-])O2)C(=O)N1
- dCTP (MNXM360; chebi:61481), C9H12N3O13P3, charge -4, SMILES NC1=NC(=O)N([C@H]2C[C@H](O)[C@@H](COP(=O)([O-])OP(=O)([O-])OP(=O)([O-])[O-])O2)C=C1
- L-glutamine (MNXM37; chebi:58359), C5H10N2O3, charge 0, SMILES NC(=O)CC[C@H]([NH3+])C(=O)[O-]
- dTTP (MNXM394; chebi:37568), C10H13N2O14P3, charge -4, SMILES CC1=CN([C@H]2C[C@H](O)[C@@H](COP(=O)([O-])OP(=O)([O-])OP(=O)([O-])[O-])O2)C(=O)NC1=O
- ATP (MNXM3; chebi:30616), C10H12N5O13P3, charge -4, SMILES NC1=NC=NC2=C1N=CN2[C@@H]1O[C@H](COP(=O)([O-])OP(=O)([O-])OP(=O)([O-])[O-])[C@@H](O)[C@H]1O
- NADP(+) (MNXM5; chebi:58349), C21H25N7O17P3, charge -3, SMILES NC(=O)C1=CC=C[N+]([C@@H]2O[C@H](COP(=O)([O-])OP(=O)([O-])OC[C@H]3O[C@@H](N4C=NC5=C4N=CN=C5N)[C@H](OP(=O)([O-])[O-])[C@@H]3O)[C@@H](O)[C@H]2O)=C1
- Mg(2+) (MNXM653; chebi:18420), Mg, charge 2, SMILES [Mg+2]
- AMP (MNXM728294; chebi:456215), C10H12N5O7P, charge -2, SMILES NC1=NC=NC2=C1N=CN2[C@@H]1O[C@H](COP(=O)([O-])[O-])[C@@H](O)[C@H]1O
- L-isoleucine (MNXM728337; chebi:58045), C6H13NO2, charge 0, SMILES CC[C@H](C)[C@H]([NH3+])C(=O)[O-]
- L-serine (MNXM737787; chebi:33384), C3H7NO3, charge 0, SMILES [NH3+][C@@H](CO)C(=O)[O-]
- L-cysteine (MNXM738068; chebi:35235), C3H7NO2S, charge 0, SMILES [NH3+][C@@H](CS)C(=O)[O-]
- NADPH (MNXM738702; chebi:57783), C21H26N7O17P3, charge -4, SMILES NC(=O)C1=CN([C@@H]2O[C@H](COP(=O)([O-])OP(=O)([O-])OC[C@H]3O[C@@H](N4C=NC5=C4N=CN=C5N)[C@H](OP(=O)([O-])[O-])[C@@H]3O)[C@@H](O)[C@H]2O)C=CC1
- L-methionine (MNXM738804; chebi:57844), C5H11NO2S, charge 0, SMILES CSCC[C@H]([NH3+])C(=O)[O-]
- L-arginine (MNXM739527; chebi:32682), C6H15N4O2, charge 1, SMILES NC(=[NH2+])NCCC[C@H]([NH3+])C(=O)[O-]
- L-glutamate (MNXM741173; chebi:29985), C5H8NO4, charge -1, SMILES [NH3+][C@@H](CCC(=O)[O-])C(=O)[O-]
- L-tryptophan (MNXM741553; chebi:57912), C11H12N2O2, charge 0, SMILES [NH3+][C@@H](CC1=CNC2=C1C=CC=C2)C(=O)[O-]
- L-phenylalanine (MNXM741664; chebi:58095), C9H11NO2, charge 0, SMILES [NH3+][C@@H](CC1=CC=CC=C1)C(=O)[O-]
- L-tyrosine (MNXM76; chebi:58315), C9H11NO3, charge 0, SMILES [NH3+][C@@H](CC1=CC=C(O)C=C1)C(=O)[O-]
- NAD(+) (MNXM8; chebi:57540), C21H26N7O14P2, charge -1, SMILES NC(=O)C1=CC=C[N+]([C@@H]2O[C@H](COP(=O)([O-])OP(=O)([O-])OC[C@H]3O[C@@H](N4C=NC5=C4N=CN=C5N)[C@H](O)[C@@H]3O)[C@@H](O)[C@H]2O)=C1
- K(+) (MNXM95; chebi:29103), K, charge 1, SMILES [K+]
- H2O (WATER; mnx:WATER), H2O, charge 0, SMILES [H]O[H]

The same reaction in each source database:
- BiGG: 104.997414 ADP C10H12N5O10P2 + 105 H+ + 104.985613 Phosphate = BIOMASS + 0.000367 10-Formyltetrahydrofolate + 0.266902 L-Alanine + 0.00467 AMP C10H12N5O7P + 0.193021 L-Arginine + 0.147987 L-Asparagine + 0.148014 L-Aspartate + 105.053483 ATP C10H12N5O13P3 + 0.003205 Calcium + 0.000251 CDP C9H12N3O11P2 + 0.001042 CMP C9H12N3O8P + 0.038902 CTP C9H12N3O14P3 + 0.05699 L-Cysteine + 0.022982 DATP C10H12N5O12P3 + 0.01738 DCTP C9H12N3O13P3 + 0.017398 DGTP C10H12N5O13P3 + 0.022899 DTTP C10H13N2O14P3 + 0.00345 Iron (Fe3+) + 0.00018 GDP C10H12N5O11P2 + 0.260335 L-Glutamine + 0.260378 L-Glutamate + 0.408288 Glycine + 0.000503 GMP C10H12N5O8P + 0.062667 GTP C10H12N5O14P3 + 105 H2O H2O + 0.081739 L-Histidine + 0.269905 L-Isoleucine + 0.706312 Potassium + 0.346445 L-Leucine + 0.323093 L-Lysine + 0.113326 L-Methionine + 0.101714 Magnesium + 0.016164 Nicotinamide adenine dinucleotide + 0.000934 Nicotinamide adenine dinucleotide phosphate + 0.000216 Nicotinamide adenine dinucleotide phosphate - reduced + 0.175939 L-Phenylalanine + 0.000918 Diphosphate + 0.160642 L-Proline + 0.216213 L-Serine + 0.186317 L-Threonine + 0.054336 L-Tryptophan + 0.110824 L-Tyrosine + 0.041501 UTP C9H11N2O15P3 + 0.306734 L-Valine + 5e-06 Cardiolipin  B subtilis  C7172H13744O1700P200 + 0.00011 Diglucosyl 1 2 diacylglycerol C4636H8672O1500 + 0.003624 Glycerol teichoic acid  n45   unlinked  unsubstituted C151H297N2O238P46 + 0.002347 Glycerol teichoic acid  n45   unlinked  D ala substituted C286H612N47O328P46 + 0.001819 Glycerol teichoic acid  n45   unlinked  glucose substituted C421H749N2O464P46 + 7e-06 Lipoteichoic acid  n24   linked  glucose substituted C26236H47072O25500P2400 + 6e-06 Lipoteichoic acid  n24   linked  N acetyl D glucosamine C31036H54272N2400O25500P2400 + 1.8e-05 Lipoteichoic acid  n24   linked  D alanine substituted C19036H39872N2400O18300P2400 + 1.5e-05 Lipoteichoic acid  n24   linked  unsubstituted C11836H23072O13500P2400 + 2.2e-05 Lysylphophatidylglycerol C4336H8572N200O1100P100 + 8.6e-05 Monoglucosyl 1 2 diacylglycerol C4036H7672O1000 + 0.000266 Menaquinol 7 C46H66O2 + 0.101817 Peptidoglycan subunit of Bacillus subtilis C40H62N8O21 + 0.000176 Phosphatidylglycerol  B subtils  C3736H7272O1000P100 + 0.00056 Phosphatidylethanolamine  B subtilis  C3636H7172N100O800P100 + 6.6e-05 Triglucosyl 1 2 diacylglycerol C5236H9672O2000 + 0.003112 Minor teichoic acid  acetylgalactosamine glucose phosphate  n30  C420H750N30O420P30

Names: B subtilis biomass demand

Source identifiers: BiGG BIOMASS_BS_10
MetaNetX MNXR138113
